Biosynthesis of the Allylmalonyl-CoA Extender Unit for the FK506 Polyketide Synthase (PKS) Proceeds Through a Dedicated PKS and Facilitates the Mutasynthesis of Novel Analogs
Biosynthesis of the Allylmalonyl-CoA Extender Unit for the FK506 Polyketide Synthase (PKS) Proceeds Through a Dedicated PKS and Facilitates the Mutasynthesis of Novel Analogs. SangJoon Mo, et al. J Am Chem Soc. ;133(4):976-985. PMC3030623, F3

The functions of four proteins, TcsA, TcsB, TcsC and TcsD, are deduced to be, respectively: an acyl transferase (AT) and acyl carrier protein (ACP) complex, a β-keto-acyl synthase (KS), a 2-pentenoyl-ACP carboxylase/reductase, and an acyl-ACP dehydrogenase. Bold lines indicate the biosynthetic steps characterized in vitro. Propylmalonyl- and allylmalonyl-ACPs are presumed to be converted to 8 and 9, respectively, by an unidentified ACP:CoA transacylase-like enzyme. The previously proposed biosynthetic pathway to 8 from odd-chain fatty acids is shown in dashed lines. KSN and KSC represent the N-terminal and C-terminal KS domains of TcsB, respectively.

Candidate Homo sapiens genes, from OCR of the figure and alias matching: NDUFAB1, CPAT1, DECR1, BRCA2, FANCD2, PSEN1, FAS, FASN
